Pdss2, prenyl (solanesyl) diphosphate synthase, subunit 2 (Mus musculus)

Lipid-related gene in the LIPID MAPS Proteome Database (LMP002961). Gene ID 71365. UniProt Q33DR3.

Synonyms: 5430420P03Rik; Gm60; Plmp; kd; mDLP1
Map Location: 10 B2 10 22.91 cM
EC Number: 2.5.1.91
Catalytic Activity: (2E,6E)-farnesyl diphosphate + 7 isopentenyl diphosphate = 7 diphosphate + all-trans-decaprenyl diphosphate. {ECO:0000269 PubMed:16262699}.
Function: Supplies decaprenyl diphosphate, the precursor for the side chain of the isoprenoid quinones ubiquinone-10. {ECO:0000269 PubMed:16262699}.
Pathway: Cofactor biosynthesis; ubiquinone biosynthesis.
Similarity: Belongs to the FPP/GGPP synthase family. {ECO:0000305}.
Subcellular Location: Mitochondrion {ECO:0000305}.
Subunit: Heterotetramer of 2 DPS1/TPRT and 2 DLP1 subunits. {ECO:0000269 PubMed:16262699}.
KEGG pathways: Terpenoid backbone biosynthesis
Reactome pathways: Ubiquinol biosynthesis
GO function: protein heterodimerization activity (IDA); trans-hexaprenyltranstransferase activity (IEA)
GO process: isoprenoid biosynthetic process (IDA); protein heterotetramerization (IPI); regulation of body fluid levels (IMP); ubiquinone biosynthetic process (IDA)
GO component: mitochondrion (IDA)
Domains: Isoprenoid synthase domain; Polyprenyl synthetase; Polyprenyl synthetase-related